A biosynthetic gene cluster
Organism: Verrucosispora maris AB-18-032 (NCBI taxon 263358)
Biosynthetic class: PKS, Type I
Locus: JF752342.1. Evidence linking the locus to the compound: Knock-out studies
Annotation: completeness complete, quality questionable.

Genes, in cluster order
- orfP (AEK75490.1): protein methyltransferase. predicted role: biosynthetic, additional; domains PCMT
- AEK75491.1: putative hydrolase
- abyR (AEK75492.1): pathway-specific SARP activator. predicted role: regulatory
- abyX (AEK75493.1): cytochrome P450. predicted role: biosynthetic, additional; domains p450
- abyH (AEK75494.1): LuxR family transcriptional regulator. predicted role: regulatory
- abyI (AEK75495.1): pathway-specific SARP activator. predicted role: regulatory
- abyU: Diels-Alderase
- abyK (AEK75496.1): YD repeat protein
- abyA1 (AEK75497.1): 3-oxoacyl-ACP synthase III. predicted role: biosynthetic, additional; domains fabH
- abyA2 (AEK75498.1): phosphatase and glyceryl transferase. predicted role: biosynthetic, additional; domain order FkbH
- abyA3 (AEK75499.1): acyl-carrier protein. predicted role: biosynthetic, additional; domain order PP-binding
- abyA4 (AEK75500.1): pyruvate/2-oxoglutarate dehydrogenase
- abyA5 (AEK75501.1): AbyA5
- abyB1 (AEK75502.1): type 1 polyketide synthase. predicted role: biosynthetic; domain order PKS_KS(Hybrid-KS) - PKS_AT - ACP - PKS_KS(Modular-KS) - PKS_AT - PKS_DH - PKS_KR - PKS_PP - PKS_KS(Modular-KS) - PKS_AT - PKS_DH - PKS_KR - ACP - PKS_KS(Modular-KS) - PKS_AT - PKS_DH - PKS_KR - PKS_PP
- abyB2 (AEK75503.1): type 1 polyketide synthase. predicted role: biosynthetic; domain order PKS_Docking_Nterm - PKS_KS(Modular-KS) - PKS_AT - PKS_DH - PKS_KR - PKS_PP - PKS_KS(Modular-KS) - PKS_AT - PKS_DH - PKS_ER - PKS_KR - ACP
- abyB3 (AEK75504.1): type 1 polyketide synthase. predicted role: biosynthetic; domain order PKS_Docking_Nterm - PKS_KS(Modular-KS) - PKS_AT - ACP
- abyC (AEK75505.1): TetR regulatory protein. predicted role: regulatory
- abyD (AEK75506.1): EmrB/QacA drug resistance transporter. predicted role: transport
- abyE (AEK75507.1): luciferase/monooxygenase. predicted role: other
- abyF1 (AEK75508.1): BC transporter oligopeptide binding protein. predicted role: transport
- abyF2 (AEK75509.1): ABC transporter oligopeptide permease. predicted role: transport
- abyF3 (AEK75510.1): binding-protein dependent ABC transporter. predicted role: transport
- abyF4 (AEK75511.1): ATP-binding ABC peptide transporter. predicted role: transport
- abyV (AEK75512.1): cytochrome P450. predicted role: biosynthetic, additional; domains p450
- abyW (AEK75513.1): alcohol dehydrogenase. predicted role: other
- abyZ (AEK75514.1): NAD(P)H-depedent FMN-reductase
- abyT (AEK75515.1): type II thioesterase. predicted role: biosynthetic, additional; domain order Thioesterase
- orfU (AEK75516.1): Zn-dependent alcohol dehydrogenase. predicted role: biosynthetic, additional; domain order PKS_ER
- orfS (AEK75517.1): TetR transcriptional regulator. predicted role: regulatory

Assembly line
Module 1 on abyB1 (PKS modular): ketosynthase - acyltransferase - ACP
Module 2 on abyB1 (PKS modular): ketosynthase - acyltransferase - ketoreductase - dehydratase - ACP
Module 3 on abyB1 (PKS modular): ketosynthase - acyltransferase - ketoreductase - dehydratase - ACP
Module 4 on abyB1 (PKS modular): ketosynthase - acyltransferase - ketoreductase - dehydratase - ACP
Module 5 on abyB2 (PKS modular): ketosynthase - acyltransferase - ACP
Module 6 on abyB2 (PKS modular): ketosynthase - acyltransferase - ketoreductase - dehydratase - enoylreductase - ACP
Module 7 on abyB3 (PKS modular): ketosynthase - acyltransferase - ACP

References: PMID 21656887, doi:10.1002/anie.200353160, doi:10.7164/antibiotics.57.271, doi:10.1002/anie.200602409, doi:10.1038/ja.2007.54

This cluster makes abyssomicin C, atrop-abyssomicin C (MIBiG BGC0000001).

Compounds
- abyssomicin C: C19H22O6, 346.1416 Da; SMILES CC1C[C@]23OC(=O)C4=C2OC1C(O)C3\C=C/C(=O)[C@@H](C)C[C@@H](C)C4=O; bioactivity: Antibiotic (antibacterial); structure evidence: Mass spectrometry [doi:10.1002/anie.200353160, doi:10.7164/antibiotics.57.271, doi:10.1002/anie.200602409]; database ids npatlas:NPA01961, pubchem:71455791, chembl:CHEMBL1651097, npatlas:NPA001961
- atrop-abyssomicin C: C19H22O6, 346.1416 Da; SMILES CC1CC23OC(=O)C4=C2OC1C(O)C3\C=C/C(=O)C(C)CC(C)C4=O; bioactivity: Antibiotic (antibacterial); structure evidence: Mass spectrometry [doi:10.1038/ja.2007.54]; database ids npatlas:NPA018239, chemspider:19955692